MNXR111221: reaction in the MetaNetX namespace

Reaction: UDP + G13026 = UDP-N-acetyl-D-glucosamine + G13027
Not balanced or not checked.
EC numbers: 2.4.1.-

The same reaction in each source database:
- KEGG R07619: UDP-N-acetyl-D-glucosamine + G13027 <=> UDP + G13026
